Organism: Brucella abortus biovar 1 (strain 9-941)

Member: 7-cyano-7-deazaguanine synthase, gene queC (BruAb1_1948), UniProt Q57AT2, EC 6.3.4.20
  7-carboxy-7-carbaguanine + NH4(+) + 2 ATP => 7-cyano-7-carbaguanine + 2 AMP + 2 diphosphate + 2 H(+) [RHEA:27982]
  7-carboxy-7-carbaguanine + ATP + H(+) => 7-carboxyadenylyl-7-carbaguanine + diphosphate [RHEA:85175]
  7-carboxyadenylyl-7-carbaguanine + NH4(+) => 7-amido-7-carbaguanine + AMP + 2 H(+) [RHEA:85179]
  7-amido-7-carbaguanine + ATP => 7-iminomethyladenylyl-7-carbaguanine + diphosphate [RHEA:85183]
  7-iminomethyladenylyl-7-carbaguanine => 7-cyano-7-carbaguanine + AMP + H(+) [RHEA:85187]
  Cofactors: Zn(2+)
  Function: Catalyzes the ATP-dependent conversion of 7-carboxy-7-deazaguanine (CDG) to 7-cyano-7-deazaguanine (preQ(0)).
  Evidence for the pathway: by sequence model

Pathway: 7-cyano-7-deazaguanine biosynthesis (purine metabolism) in Brucella abortus biovar 1 (strain 9-941).
